Organism: Homo sapiens

Regulation collected from pathway and interaction resources:
- MYC (Myc proto-oncogene protein) activates [this gene product] [SPIKE; PMID 17093053]
- FOXP3 (Forkhead box protein P3) regulates transcription of [this gene product] [HTRIdb; PMID 20554955]

Intercellular roles and location: intracellular, transmembrane

Target: L2HGDH
Identifier: Q9H9P8
Protein name: L-2-hydroxyglutarate dehydrogenase, mitochondrial